Pathway figure: TBK1 regulates inflammation and energy metabolism in adipocytes
Paper: Interaction of Adipocyte Metabolic and Immune Functions Through TBK1. Peng Zhao, et al. Front Immunol. 2020;11:592949. PMC7606291, F2
Text mining of the figure suggests these Homo sapiens genes: NLK, PRKAG2, PRKAA1, PRKAA2, PRKAB1, PRKAB2, PRKAG1, PRKAG3, CHUK, TBK1, NFKB1, NFKB2, REL, RELA, RELB

Caption: TBK1 regulates inflammation and energy metabolism in adipocytes. TBK1 activity is induced by proinflammatory stimuli and undernutrition. Although TBK1 is not directly involved in TNFα-induced activation of NFκB, active TBK1 phosphorylates NIK to induce its degradation and thus attenuates atypical NFκB pathway in a negative feedback loop. Moreover, TBK1 inhibits AMPK to repress energy expenditure in adipocytes. AMPK, AMP-activated protein kinase; NIK, NFκB inducing kinase.
